PFN1 (Homo sapiens): relations recorded in PhosphoSitePlus

PFN1 has its phosphorylation controlled by KDR [PMID 15592455, 16493040, 17016520, 18083107, 18180459, 19534553 and 17 more]; PRKACA [PMID 18573880, 22479341, 22617229, 23312004, 23749302, 25084196 and 4 more]; ROCK1 [PMID 18573880, 22479341, 25084196, 25681442, 30814249]; SRC [PMID 15592455, 16493040, 17016520, 18083107, 18180459, 19534553 and 17 more].